Reaction: ATP + Glycine + 5-Phospho-beta-D-ribosylamine <-> ADP + Phosphate + 5'-Phosphoribosylglycinamide (SABIO-RK)
Pathways: Biosynthesis of secondary metabolites; Metabolic pathways; Purine metabolism
KEGG Reaction: R04144